# EPM2A
Organism: Homo sapiens
Modification: dephosphorylation
Protein name: Laforin

Substrates and sites (the sources may list a subunit or partner of the modifying enzyme):
1. GSK3B: Ser9 [SIGNOR; PMID 16959610]; Ser9 [SIGNOR; PMID 16959610]